Complement cascade (SBML model, repository nick0413/Sociofisica) (part 1 of 6)

Organism: Homo sapiens
Publication: PMID 11213801, PMID 15476920, PMID 14698228, PMID 11044372, PMID 3052276
Annotated as: Reactome R-HSA-166658, GO:0006956

In the complement cascade, a panel of soluble molecules rapidly and effectively senses a danger or damage and triggers reactions to provide a response that discriminates among foreign intruders, cellular debris, healthy and altered host cells (Ricklin D et al. 2010). Complement proteins circulate in the blood stream in functionally inactive states. When triggered the complement cascade generates enzymatically active molecules (such as C3/C5 convertases) and biological effectors: opsonins (C3b, C3d and C4b), anaphylatoxins (C3a and C5a), and C5b, which initiates assembly of the lytic membrane attack complex (MAC). Three branches lead to complement activation: the classical, lectin and alternative pathways (Kang YH et al. 2009; Ricklin D et al. 2010). The classical pathway is initiated by C1 complex binding to immune complexes, pentraxins or other targets such as apoptotic cells leading to cleavage of C4 and C2 components and formation of the classical C3 convertase, C4bC2a. The lectin pathway is activated by binding of mannan-binding lectin (MBL) to repetitive carbohydrate residues, or by binding of ficolins to carbohydrate or acetylated groups on target surfaces. MBL and ficolins interact with MBL-associated serine proteases (MASP) leading to cleavage of C4 and C2 and formation of the classical C3 convertase, C4bC2a. The alternative pathway is spontaneously activated by the hydrolysis of the internal thioester group of C3 to give C3(H2O). Alternative pathway activation involves interaction of C3(H2O) and/or previously generated C3b with factor B, which is cleaved by factor D to generate the alternative C3 convertases C3(H2O)Bb and/or C3bBb. All three pathways merge at the proteolytic cleavage of component C3 by C3 convertases to form opsonin C3b and anaphylatoxin C3a. C3b covalently binds to glycoproteins scattered across the target cell surface. This is followed by an amplification reaction that generates additional C3 convertases and deposits more C3b at the local site. C3b can also bind to C3 convertases switching them to C5 convertases, which mediate C5 cleavage leading to MAC formation. Thus, the activation of the complement system leads to several important outcomes: opsonization of target cells to enhance phagocytosis, lysis of target cells via membrane attack complex (MAC) assembly on the cell surface, production of anaphylatoxins C3a/C5a involved in the host inflammatory response, C5a-mediated leukocyte chemotaxis, and clearance of antibody-antigen complexes. The complement system is able to distinguish between pathological and physiological challenges, i.e. the outcomes of complement activation are predetermined by the trigger and are tightly tuned by a combination of initiation events with several regulatory mechanisms. These regulatory mechanisms use soluble (e.g., C4BP, CFI and CFH) and membrane-bound regulators (e.g., CR1, CD46(MCP), CD55(DAF) and CD59) and are coordinated by complement receptors such as CR1, CR2, etc. In response to microbial infection complement activation results in flagging microorganisms with opsonins for facilitated phagocytosis, formation of MAC on cells such as Gram-negative bacteria leading to cell lysis, and release of C3a and C5a to stimulate downstream immune responses and to attract leukocytes. Most pathogens can be eliminated by these complement-mediated host responses, though some pathogenic microorganisms have developed ways of avoiding complement recognition or blocking host complement attack resulting in greater virulence (Lambris JD et al. 2008; Serruto D et al. 2010). All three complement pathways (classical, lectin and alternative) have been implicated in clearance of dying cells (Mevorach D et al. 1998; Ogden CA et al. 2001; Gullstrand B et al.2009; Kemper C et al. 2008). Altered surfaces of apoptotic cells are recognized by complement proteins leading to opsonization and subsequent phagocytosis. In contrast to pathogens, apoptotic cells are believed to induce only a limited complement activation by allowing opsonization of altered surfaces but restricting the terminal pathway of MAC formation (Gershov D et al. 2000; Braunschweig A and Jozsi M 2011). Thus, opsonization facilitates clearance of dying cells and cell debris without triggering danger signals and further inflammatory responses (Fraser DA et al. 2007, 2009; Benoit ME et al. 2012). C1q-mediated complement activation by apoptotic cells has been shown in a variety of human cells: keratinocytes, human umbilical vein endothelial cells (HUVEC), Jurkat T lymphoblastoid cells, lung adenocarcinoma cells (Korb LC and Ahearn JM 1997; Mold C and Morris CA 2001; Navratil JS et al. 2001; Nauta AJ et al. 2004). In addition to C1q the opsonization of apoptotic Jurkat T cells with MBL also facilitated clearance of these cells by both dendritic cells (DC) and macrophages (Nauta AJ et al. 2004). Also C3b, iC3b and C4b deposition on apoptotic cells as a consequence of activation of the complement cascade may promote complement-mediated phagocytosis. C1q, MBL and cleavage fragments of C3/C4 can bind to several receptors expressed on macrophages (e.g. cC1qR (calreticulin), CR1, CR3, CR4) suggesting a potential clearance mechanism through this interaction (Mevorach D et al. 1998; Ogden CA et al. 2001). Apoptosis is also associated with an altered expression of complement regulators on the surface of apoptotic cells. CD46 (MCP) bound to the plasma membrane of a healthy cell protects it from complement-mediated attack by preventing deposition of C3b and C4b, and reduced expression of CD46 on dying cells may lead to enhanced opsonization (Elward K et al. 2005). Upregulation of CD55 (DAF) and CD59 on apoptotic cell surfaces may protect damaged cells against complement mediated lysis (Pedersen ED et al. 2007; Iborra A et al. 2003; Hensel F et al. 2001). In addition, fluid-phase complement regulators such as C4BP, CFH may also inhibit lysis of apoptotic cells by limiting complement activation (Trouw LA et al 2007; Braunschweig A and Jozsi M. 2011). Complement facilitates the clearance of immune complexes (IC) from the circulation (Chevalier J and Kazatchkine MD 1989; Nielsen CH et al. 1997). Erythrocytes bear clusters of complement receptor 1 (CR1 or CD35), which serves as an immune adherence receptor for C3 and/or C4 fragments deposited on IC that are shuttled to liver and spleen, where IC are transferred and processed by tissue macrophages through an Fc receptor-mediated process. Complement proteins are always present in the blood and a small percentage spontaneously activate. Inappropriate activation leads to host cell damage, so on healthy human cells any complement activation or amplification is strictly regulated by surface-bound regulators that accelerate decay of the convertases (CR1, CD55), act as a cofactor for the factor I (CFI)-mediated degradation of C3b and C4b (CR1, CD46), or prevent the formation of MAC (CD59). Soluble regulators such as C4BP, CFH and FHL1 recognize self surface pattern-like glycosaminoglycans and further impair activation. Complement components interact with other biological systems. Upon microbial infection complement acts in cooperation with Toll-like receptors (TLRs) to amplify innate host defense. Anaphylatoxin C5a binds C5a receptor (C5aR) resulting in a synergistic enhancement of the TLR and C5aR-mediated proinflammatory cytokine response to infection. This interplay is negatively modulated by co-ligation of TLR and the second C5a receptor, C5L2, suggesting the existence of complex immunomodulatory interactions (Kohl J 2006; Hajishengallis G and Lambris JD 2010). In addition to C5aR and C5L2, complement receptor 3 (CR3) facilitates TLR2 or TLR4 signaling pathways by promoting a recruitment of their sorting adaptor TIRAP (MAL) to the receptor complex (van Bruggen R et al. 2007; Kagan JC and Medzhitov R 2006). Complement may activate platelets or facilitate biochemical and morphological changes in the endothelium potentiating coagulation and contributing to homeostasis in response to injury (Oikonomopoulou K et al. 2012). The interplay of complement and coagulation also involves cleavage of C3 and C5 convertases by coagulation proteases, generating biologically active anaphylatoxins (Amara U et al. 2010). Complement is believed to link the innate response to both humoral and cell-mediated immunity (Toapanta FR and Ross TM 2006; Mongini PK et al. 1997). The majority of published data is based on experiments using mouse as a model organism. Further characterization of the influence of complement on B or T cell activation is required for the human system, since differences between murine models and the human system are not yet fully determined. Complement is also involved in regulation of mobilization and homing of hematopoietic stem/progenitor cells (HSPCs) from bone marrow to the circulation and peripheral tissue in order to accommodate blood cell replenishment (Reca R et al. 2006). Thus, the complement syst

Compartments: plasma membrane GO:0005886; extracellular region GO:0005576; external side of plasma membrane GO:0009897

Species
- C4b-binding protein [plasma membrane] [plasma membrane]: symbol species_981649; Reactome R-HSA-981649; UniProt P04003 C4BPA; UniProt P20851 C4BPB; Reactome R-MMU-981649; Reactome R-RNO-981649; Reactome R-CFA-981649; Reactome R-BTA-981649; Reactome R-SSC-981649. Derived from a Reactome Complex. Here is Reactomes nested structure for this complex: (7xP04003, P20851). Reactome uses a nested structure for complexes, which cannot be fully represented in SBML Level 3 Version 1 core
- Cell surface:CFH, CFHR3:C3bBb [plasma membrane] [plasma membrane]: symbol species_977373; Reactome R-HSA-977373; UniProt P08603 CFH; UniProt Q02985 CFHR3; UniProt P00751 CFB; UniProt P01024 C3; Reactome R-MMU-977373; Reactome R-CFA-977373; Reactome R-BTA-977373. Derived from a Reactome Complex. Here is Reactomes nested structure for this complex: (P08603, Q02985, P00751, 2xP01024). Reactome uses a nested structure for complexes, which cannot be fully represented in SBML Level 3 Version 1 core
- Cell surface:C3b:Bb [plasma membrane] [plasma membrane]: symbol species_173749; Reactome R-HSA-173749; UniProt P00751 CFB; UniProt P01024 C3; Reactome R-MMU-173749; Reactome R-CFA-173749; Reactome R-BTA-173749; Reactome R-SSC-173749; Reactome R-DRE-173749. Derived from a Reactome Complex. Here is Reactomes nested structure for this complex: (P00751, 2xP01024). Reactome uses a nested structure for complexes, which cannot be fully represented in SBML Level 3 Version 1 core
- Cell surface:FH,FHR3:C3b [plasma membrane] [plasma membrane]: symbol species_977596; Reactome R-HSA-977596; UniProt P08603 CFH; UniProt Q02985 CFHR3; UniProt P01024 C3; Reactome R-MMU-977596; Reactome R-RNO-977596; Reactome R-CFA-977596; Reactome R-BTA-977596. Derived from a Reactome Complex. Here is Reactomes nested structure for this complex: (P08603, Q02985, 2xP01024). Reactome uses a nested structure for complexes, which cannot be fully represented in SBML Level 3 Version 1 core
- MBL2,FCN:activated MASPs:carbohydrate patterns [plasma membrane] [plasma membrane]: symbol species_3266545; Reactome R-HSA-3266545; CHEBI:28847; CHEBI:28879; UniProt O00187 MASP2; CHEBI:28640; UniProt O00602 FCN1; CHEBI:29108; UniProt P11226 MBL2. Derived from a Reactome DefinedSet. This is a list of alternative entities, any of which can perform the given function
- FCN3 oligomer:MASP1 dimer:MASP2-1 dimer [extracellular region] [extracellular region]: symbol species_2855122; Reactome R-HSA-2855122; UniProt O00187 MASP2; UniProt O75636 FCN3; UniProt P48740 MASP1; Reactome R-XTR-2855122; Reactome R-GGA-2855122. Derived from a Reactome Complex. Here is Reactomes nested structure for this complex: (2xO00187, 18xO75636, 2xP48740). Reactome uses a nested structure for complexes, which cannot be fully represented in SBML Level 3 Version 1 core
- FCN3 ligands:FCN3 multimer:MASP1 dimer:MASP2 dimer:4xCa2+ [plasma membrane] [plasma membrane]: symbol species_2855093; Reactome R-HSA-2855093; CHEBI:28847; UniProt O00187 MASP2; UniProt O75636 FCN3; UniProt P48740 MASP1; CHEBI:28009; CHEBI:29108; Reactome R-XTR-2855093. Derived from a Reactome Complex. Here is Reactomes nested structure for this complex: (28847, 2xO00187, 18xO75636, 2xP48740, 28009, 4x29108). Reactome uses a nested structure for complexes, which cannot be fully represented in SBML Level 3 Version 1 core
- C5AR2:C5AR2 ligands [plasma membrane] [plasma membrane]: symbol species_964812; Reactome R-HSA-964812; UniProt Q9P296 C5AR2; UniProt P01031 C5; UniProt P01024 C3; Reactome R-MMU-964812; Reactome R-CFA-964812; Reactome R-BTA-964812; Reactome R-SSC-964812. Derived from a Reactome Complex. Here is Reactomes nested structure for this complex: (Q9P296, 2xP01031, 2xP01024). Reactome uses a nested structure for complexes, which cannot be fully represented in SBML Level 3 Version 1 core
- CFH:C3b [extracellular region] [extracellular region]: symbol species_976755; Reactome R-HSA-976755; UniProt P08603 CFH; UniProt P01024 C3; Reactome R-MMU-976755; Reactome R-RNO-976755; Reactome R-CFA-976755; Reactome R-BTA-976755; Reactome R-SSC-976755. Derived from a Reactome Complex. Here is Reactomes nested structure for this complex: (P08603, 2xP01024). Reactome uses a nested structure for complexes, which cannot be fully represented in SBML Level 3 Version 1 core
- Activated C1S:SERPING1 [extracellular region] [extracellular region]: symbol species_8959917; Reactome R-HSA-8959917; UniProt P09871 C1S; UniProt P05155 SERPING1; Reactome R-MMU-8959917; Reactome R-RNO-8959917; Reactome R-CFA-8959917; Reactome R-BTA-8959917; Reactome R-SSC-8959917. Derived from a Reactome Complex. Here is Reactomes nested structure for this complex: (2xP09871, P05155). Reactome uses a nested structure for complexes, which cannot be fully represented in SBML Level 3 Version 1 core
- C5b:C6:C7 [extracellular region] [extracellular region]: symbol species_173708; Reactome R-HSA-173708; UniProt P10643 C7; UniProt P13671 C6; UniProt P01031 C5; Reactome R-MMU-173708; Reactome R-RNO-173708; Reactome R-CFA-173708; Reactome R-BTA-173708. Derived from a Reactome Complex. Here is Reactomes nested structure for this complex: (P10643, P13671, 2xP01031). Reactome uses a nested structure for complexes, which cannot be fully represented in SBML Level 3 Version 1 core
- FCN3 ligands [plasma membrane] [plasma membrane]: symbol species_2855098; Reactome R-ALL-2855098; CHEBI:28847; CHEBI:28009. Derived from a Reactome DefinedSet. This is a list of alternative entities, any of which can perform the given function
- CPN, CBP2 [extracellular region] [extracellular region]: symbol species_8852827; Reactome R-HSA-8852827; UniProt P15169 CPN1; UniProt P22792 CPN2; UniProt Q96IY4 CPB2; Reactome R-MMU-8852827; Reactome R-RNO-8852827; Reactome R-CFA-8852827; Reactome R-BTA-8852827. Derived from a Reactome DefinedSet. This is a list of alternative entities, any of which can perform the given function
- Cell surface:C3b:CFHR dimers [plasma membrane] [plasma membrane]: symbol species_8851427; Reactome R-HSA-8851427; UniProt Q9BXR6 CFHR5; UniProt Q92496 CFHR4; UniProt Q03591 CFHR1; UniProt P36980 CFHR2; UniProt Q02985 CFHR3; UniProt P01024 C3; Reactome R-MMU-8851427. Derived from a Reactome Complex. Here is Reactomes nested structure for this complex: (2xQ9BXR6, 2xQ92496, 2xQ03591, 2xP36980, 2xQ02985, 2xP01024). Reactome uses a nested structure for complexes, which cannot be fully represented in SBML Level 3 Version 1 core
- C3(H2O):CFB [extracellular region] [extracellular region]: symbol species_182529; Reactome R-HSA-182529; UniProt P00751 CFB; UniProt P01024 C3; Reactome R-MMU-182529; Reactome R-CFA-182529; Reactome R-BTA-182529; Reactome R-SSC-182529; Reactome R-DRE-182529. Derived from a Reactome Complex. Here is Reactomes nested structure for this complex: (P00751, 2xP01024). Reactome uses a nested structure for complexes, which cannot be fully represented in SBML Level 3 Version 1 core
- C4bC2a, C3bBb [plasma membrane] [plasma membrane]: symbol species_977357; Reactome R-HSA-977357; UniProt P0C0L4 C4A; UniProt P06681 C2; UniProt P00751 CFB; UniProt P01024 C3; UniProt P0C0L5 C4B; Reactome R-MMU-977357; Reactome R-RNO-166784. Derived from a Reactome DefinedSet. This is a list of alternative entities, any of which can perform the given function
- C7 [extracellular region] [extracellular region]: symbol species_173707; UniProt P10643 C7; Reactome R-HSA-173707; Reactome R-MMU-173707; Reactome R-RNO-173707; Reactome R-CFA-173707; Reactome R-BTA-173707; Reactome R-SSC-173707; Reactome R-DRE-173707. Derived from a Reactome EntityWithAccessionedSequence. This is a protein
- CR1:C3bBb, C4bC2a complexes [plasma membrane] [plasma membrane]: symbol species_981676; Reactome R-HSA-981676; UniProt P0C0L4 C4A; UniProt P17927 CR1; UniProt P06681 C2; UniProt P00751 CFB; UniProt P01024 C3; UniProt P0C0L5 C4B; Reactome R-MMU-981676. Derived from a Reactome DefinedSet. This is a list of alternative entities, any of which can perform the given function
- CD19:CD81 [plasma membrane] [plasma membrane]: symbol species_8853249; Reactome R-HSA-8853249; UniProt P15391 CD19; UniProt P60033 CD81; Reactome R-MMU-8853249; Reactome R-RNO-8853249; Reactome R-CFA-8853249; Reactome R-BTA-8853249; Reactome R-SSC-8853249. Derived from a Reactome Complex. Here is Reactomes nested structure for this complex: (P15391, P60033). Reactome uses a nested structure for complexes, which cannot be fully represented in SBML Level 3 Version 1 core
- CR2 [plasma membrane] [plasma membrane]: symbol species_197936; UniProt P20023 CR2; Reactome R-HSA-197936; Reactome R-MMU-197936; Reactome R-RNO-197936; Reactome R-CFA-197936; Reactome R-BTA-197936; Reactome R-SSC-197936; Reactome R-DRE-197936. Derived from a Reactome EntityWithAccessionedSequence. This is a protein
- Antigen:IgG [plasma membrane] [plasma membrane]: symbol species_173552; Reactome R-HSA-173552; UniProt P01704 IGLV2-14; UniProt P06315 IGKV5-2; UniProt P01615 IGKV2D-28; UniProt P01764 IGHV3-23; UniProt P04430 IGKV1-16; UniProt P01721 IGLV6-57; UniProt P01699 IGLV1-44. Derived from a Reactome Complex. Here is Reactomes nested structure for this complex: (2xP01704, 2xP06315, 2xP01615, 2xP01764, 2xP04430, 2xP01721, 2xP01699, 2xP01834, 2xP01619, 2xQ5NV83, 2xQ6PIL0, 2xA0A0C4DH73, 2xQ5NV61, 2xP01706, 4xP23083, 2xQ5NV82, 2xQ5NV66, 2xP01614, 2xQ5NV80, 2xP01624, 2xP01768, 2xP01599, 2xQ5NV90, 2xP04432, 2xP01597, 2xA0A075B6P5, 2xP01814, 2xQ5NV62, 2xP01825, 2xP01709, 2xP80748, 2xP01602, 2xA2KUC3, 2xP01766, 2xP01700, 2xP01857, 2xP01611, 2xP04433, 2xQ5NV68, 2xP01594, 2xQ5NV81, 2xP0DOY2, 2xQ5NV85, 2xP01743, 2xP01718, 2xA2NJV5, 2xQ5NV67, 2xP01593, 2xP0CF74, 2xP04211, 2xP01
- Complement factor 3 [extracellular region] [extracellular region]: symbol species_166822; Reactome R-HSA-166822; UniProt P01024 C3; Reactome R-MMU-166822; Reactome R-RNO-166822; Reactome R-CFA-166822; Reactome R-BTA-166822; Reactome R-SSC-166822; Reactome R-DRE-166822. Derived from a Reactome Complex. Here is Reactomes nested structure for this complex: (2xP01024). Reactome uses a nested structure for complexes, which cannot be fully represented in SBML Level 3 Version 1 core Linked by disulphide bond between positions 559 and 816.
- CFB(260-764) [extracellular region] [extracellular region]: symbol species_182453; UniProt P00751 CFB; Reactome R-HSA-182453; Reactome R-MMU-182453; Reactome R-CFA-182453; Reactome R-BTA-182453; Reactome R-SSC-182453; Reactome R-DRE-182453; Reactome R-XTR-182453. Derived from a Reactome EntityWithAccessionedSequence. This is a protein
- C6 [extracellular region] [extracellular region]: symbol species_173706; UniProt P13671 C6; Reactome R-HSA-173706; Reactome R-MMU-173706; Reactome R-RNO-173706; Reactome R-CFA-173706; Reactome R-BTA-173706; Reactome R-SSC-173706; Reactome R-DRE-173706. Derived from a Reactome EntityWithAccessionedSequence. This is a protein
- C3b:Bb:C3b:Properdin  [plasma membrane] [plasma membrane]: symbol species_174554; Reactome R-HSA-174554; UniProt P00751 CFB; UniProt P27918 CFP; UniProt P01024 C3; Reactome R-MMU-174554; Reactome R-CFA-174554; Reactome R-BTA-174554; Reactome R-SSC-174554. Derived from a Reactome Complex. Here is Reactomes nested structure for this complex: (P00751, P27918, 4xP01024). Reactome uses a nested structure for complexes, which cannot be fully represented in SBML Level 3 Version 1 core
- MBL2 dodecamer:MASP1 dimer:MASP2-1 dimer [extracellular region] [extracellular region]: symbol species_166710; Reactome R-HSA-166710; UniProt O00187 MASP2; UniProt P48740 MASP1; UniProt P11226 MBL2; Reactome R-MMU-166710; Reactome R-RNO-166710; Reactome R-BTA-166710; Reactome R-SSC-166710. Derived from a Reactome Complex. Here is Reactomes nested structure for this complex: (2xO00187, 2xP48740, 12xP11226). Reactome uses a nested structure for complexes, which cannot be fully represented in SBML Level 3 Version 1 core
- Complement Factor 4 [extracellular region] [extracellular region]: symbol species_981697; Reactome R-HSA-981697; UniProt P0C0L4 C4A; UniProt P0C0L5 C4B; Reactome R-MMU-166732; Reactome R-RNO-166732; Reactome R-CFA-166732; Reactome R-BTA-981697; Reactome R-SSC-166732. Derived from a Reactome DefinedSet. This is a list of alternative entities, any of which can perform the given function
- CLU [extracellular region] [extracellular region]: symbol species_6810665; Reactome R-HSA-6810665; UniProt P10909 CLU; Reactome R-MMU-6810665; Reactome R-RNO-6810665; Reactome R-CFA-6810665; Reactome R-BTA-6810665; Reactome R-SSC-6810665; Reactome R-DRE-6810665. Derived from a Reactome Complex. Here is Reactomes nested structure for this complex: (2xP10909). Reactome uses a nested structure for complexes, which cannot be fully represented in SBML Level 3 Version 1 core
- VTN:C5b:C6:C7 [extracellular region] [extracellular region]: symbol species_2530437; Reactome R-HSA-2530437; UniProt P10643 C7; UniProt P04004 VTN; UniProt P13671 C6; UniProt P01031 C5; Reactome R-MMU-2530437; Reactome R-RNO-2530437; Reactome R-CFA-2530437. Derived from a Reactome Complex. Here is Reactomes nested structure for this complex: (P10643, P04004, P13671, 2xP01031). Reactome uses a nested structure for complexes, which cannot be fully represented in SBML Level 3 Version 1 core
- Cell surface:C3b:Bb:Properdin [plasma membrane] [plasma membrane]: symbol species_173752; Reactome R-HSA-173752; UniProt P00751 CFB; UniProt P01024 C3; UniProt P27918 CFP; Reactome R-MMU-173752; Reactome R-CFA-173752; Reactome R-BTA-173752; Reactome R-SSC-173752. Derived from a Reactome Complex. Here is Reactomes nested structure for this complex: (P00751, 2xP01024, P27918). Reactome uses a nested structure for complexes, which cannot be fully represented in SBML Level 3 Version 1 core
- C5a [extracellular region] [extracellular region]: symbol species_173677; UniProt P01031 C5; Reactome R-HSA-173677; Reactome R-MMU-173677; Reactome R-CFA-173677; Reactome R-BTA-173677; Reactome R-SSC-173677; Reactome R-DRE-173677; Reactome R-XTR-173677. Derived from a Reactome EntityWithAccessionedSequence. This is a protein
- 11xCbxE-PROS1 [extracellular region] [extracellular region]: symbol species_202772; UniProt P07225 PROS1; Reactome R-HSA-202772; Reactome R-MMU-202772; Reactome R-RNO-202772; Reactome R-CFA-202772; Reactome R-BTA-202772; Reactome R-SSC-202772; Reactome R-DRE-202772. Derived from a Reactome EntityWithAccessionedSequence. This is a protein
- CR1:C4b [plasma membrane] [plasma membrane]: symbol species_981675; Reactome R-HSA-981675; UniProt P0C0L4 C4A; UniProt P17927 CR1; UniProt P0C0L5 C4B; Reactome R-MMU-981675; Reactome R-RNO-981675; Reactome R-CFA-981675; Reactome R-SSC-981675. Derived from a Reactome Complex. Here is Reactomes nested structure for this complex: (3xP0C0L4, P17927, 3xP0C0L5). Reactome uses a nested structure for complexes, which cannot be fully represented in SBML Level 3 Version 1 core
- C3f [extracellular region] [extracellular region]: symbol species_976779; UniProt P01024 C3; Reactome R-HSA-976779; Reactome R-MMU-976779; Reactome R-RNO-976779; Reactome R-CFA-976779; Reactome R-BTA-976779; Reactome R-SSC-976779; Reactome R-DRE-976779. Derived from a Reactome EntityWithAccessionedSequence. This is a protein
- Activated thrombin, (ELANE) [extracellular region] [extracellular region]: symbol species_8852723; Reactome R-HSA-8852723; UniProt P08246 ELANE; CHEBI:29108; UniProt P00734 F2; Reactome R-MMU-8852723; Reactome R-CFA-8852723; Reactome R-BTA-8852723; Reactome R-SSC-8852723. Derived from a Reactome CandidateSet. A list of entities, one or more of which might perform the given function
- C3a-desArg, C5a-desArg [extracellular region] [extracellular region]: symbol species_8852831; Reactome R-HSA-8852831; UniProt P01031 C5; UniProt P01024 C3; Reactome R-MMU-8852831; Reactome R-RNO-8852808; Reactome R-CFA-8852831; Reactome R-BTA-8852831; Reactome R-SSC-8852831. Derived from a Reactome DefinedSet. This is a list of alternative entities, any of which can perform the given function
- MBL2 dodecamer:MASP1 dimer:MASP2-1 dimer:Bacterial mannose surface pattern:4xCa2+ [plasma membrane] [plasma membrane]: symbol species_166719; Reactome R-HSA-166719; UniProt O00187 MASP2; UniProt P48740 MASP1; CHEBI:29108; UniProt P11226 MBL2; Reactome R-MMU-166719; Reactome R-RNO-166719; Reactome R-BTA-166719. Derived from a Reactome Complex. Here is Reactomes nested structure for this complex: (2xO00187, 2xP48740, 4x29108, 12xP11226). Reactome uses a nested structure for complexes, which cannot be fully represented in SBML Level 3 Version 1 core
- H2O [extracellular region] [extracellular region]: symbol species_109276; CHEBI:15377; Reactome R-ALL-109276. Derived from a Reactome SimpleEntity. This is a small compound
- C4b with hydrolysed thioester [extracellular region] [extracellular region]: symbol species_2855046; Reactome R-HSA-2855046; UniProt P0C0L4 C4A; UniProt P0C0L5 C4B; Reactome R-MMU-2855050; Reactome R-RNO-2855050; Reactome R-CFA-2855050; Reactome R-BTA-2855046; Reactome R-SSC-2855050. Derived from a Reactome DefinedSet. This is a list of alternative entities, any of which can perform the given function
- CFH, CFHR3 [extracellular region] [extracellular region]: symbol species_2109537; Reactome R-HSA-2109537; UniProt P08603 CFH; UniProt Q02985 CFHR3; Reactome R-MMU-976788; Reactome R-RNO-976788; Reactome R-CFA-976788; Reactome R-BTA-976788-4; Reactome R-SSC-976788. Derived from a Reactome CandidateSet. A list of entities, one or more of which might perform the given function
- Cell surface:C3b [plasma membrane] [plasma membrane]: symbol species_981542; Reactome R-HSA-981542; UniProt P01024 C3; Reactome R-MMU-981542; Reactome R-RNO-981542; Reactome R-CFA-981542; Reactome R-BTA-981542; Reactome R-SSC-981542; Reactome R-DRE-981542. Derived from a Reactome Complex. Here is Reactomes nested structure for this complex: (2xP01024). Reactome uses a nested structure for complexes, which cannot be fully represented in SBML Level 3 Version 1 core
- C4a [extracellular region] [extracellular region]: symbol species_981725; Reactome R-HSA-981725; UniProt P0C0L4 C4A; UniProt P0C0L5 C4B; Reactome R-MMU-166737; Reactome R-RNO-166737-3; Reactome R-CFA-166737; Reactome R-BTA-981725; Reactome R-SSC-166737. Derived from a Reactome DefinedSet. This is a list of alternative entities, any of which can perform the given function
- C4c [extracellular region] [extracellular region]: symbol species_981715; Reactome R-HSA-981715; UniProt P0C0L4 C4A; UniProt P0C0L5 C4B; Reactome R-MMU-981502; Reactome R-RNO-981502; Reactome R-CFA-981502; Reactome R-BTA-981715; Reactome R-SSC-981502. Derived from a Reactome DefinedSet. This is a list of alternative entities, any of which can perform the given function
- CFH [extracellular region] [extracellular region]: symbol species_976788; UniProt P08603 CFH; Reactome R-HSA-976788; Reactome R-MMU-976788; Reactome R-RNO-976788; Reactome R-CFA-976788; Reactome R-BTA-976788; Reactome R-BTA-976788-2; Reactome R-BTA-976788-3. Derived from a Reactome EntityWithAccessionedSequence. This is a protein
- C5AR1:C5a [plasma membrane] [plasma membrane]: symbol species_375354; Reactome R-HSA-375354; UniProt P21730 C5AR1; UniProt P01031 C5; Reactome R-MMU-375354; Reactome R-CFA-375354; Reactome R-BTA-375354; Reactome R-SSC-375354; Reactome R-DRE-375354. Derived from a Reactome Complex. Here is Reactomes nested structure for this complex: (P21730, P01031). Reactome uses a nested structure for complexes, which cannot be fully represented in SBML Level 3 Version 1 core
- Cell surface:C4b:C2a [plasma membrane] [plasma membrane]: symbol species_166784; Reactome R-HSA-166784; UniProt P0C0L4 C4A; UniProt P06681 C2; UniProt P0C0L5 C4B; Reactome R-MMU-166784; Reactome R-RNO-166784; Reactome R-CFA-166784; Reactome R-BTA-166784. Derived from a Reactome Complex. Here is Reactomes nested structure for this complex: (3xP0C0L4, P06681, 3xP0C0L5). Reactome uses a nested structure for complexes, which cannot be fully represented in SBML Level 3 Version 1 core
- C-reactive protein pentamer:phosphocholine:C1Q [extracellular region] [extracellular region]: symbol species_976769; Reactome R-HSA-976769; UniProt P02746 C1QB; UniProt P02741 CRP; CHEBI:36700; UniProt P02747 C1QC; UniProt P02745 C1QA; CHEBI:29108; Reactome R-MMU-976769. Derived from a Reactome Complex. Here is Reactomes nested structure for this complex: (6xP02746, 5xP02741, 5x36700, 6xP02747, 6xP02745, 10x29108). Reactome uses a nested structure for complexes, which cannot be fully represented in SBML Level 3 Version 1 core